Caption: Recent insights into the molecular mechanisms underlying suppression of the cGAS-STING-TBK1 axis by latent viruses. Schematic summary of recent strategies reported in latent viruses like HSV-1, EBV, KSHV, HCMV, HBV, and HTLV-1 to inhibit the cGAS-STING-TBK1 axis, including spatial segregation of pathway components, targeted modification and degradation of key factors, and hijacking of host regulatory proteins. These multilayered mechanisms enable viral immune evasion and maintenance of latent viruses by dampening innate immune responses
Paper: Roles of the cGAS-STING signaling pathway in viral latency. Qirou Wu, et al. J Virol. 2026 Apr;100(4). PMC13098271, F3
Pathway figure: The molecular mechanisms underlying suppression of the cGAS-STING-TBK1 axis by latent viruses
